Bhlhe40 (MGI:MGI:1097714)
Organism: Mus musculus
Type: Gene Ontology causal activity model

Annotated activities:
- Bhlhe40 has DNA binding [direct assay: PMID 12297495]
- Bhlhe40 acts causally upstream of or within negative regulation of DNA-templated transcription [direct assay: PMID 12297495]
- Bhlhe40 has protein binding; input Bhlhe40 [physical interaction: PMID 12297495]
- Bhlhe40 has protein binding; input Myod1 [physical interaction: PMID 17487425]
Other statements:
- Bhlhe40 (located in nucleus) [direct assay: PMID 12297495]